Ptgs1, prostaglandin-endoperoxide synthase 1 (Rattus norvegicus)

Lipid-related gene in the LIPID MAPS Proteome Database (LMP012427). Gene ID 24693. UniProt Q66HK3.

Synonyms: Cox1; Cox3; Cox-1; Cox-3; Pghs-1;
Alternate names: prostaglandin G/H synthase 1; PHS 1; PGH synthase 1; cyclooxygenase 3; cyclooxygenase-1; prostaglandin H2 synthase 1; prostaglandin G/H synthase and cyclooxygenase;
Map Location: 3p11
Summary: This is one of two genes encoding similar enzymes that catalyze the conversion of arachinodate to prostaglandin. The encoded protein regulates angiogenesis in endothelial cells, and is inhibited by nonsteroidal anti-inflammatory drugs such as aspirin. Based on its ability to function as both a cyclooxygenase and as a peroxidase, the encoded protein has been identified as a moonlighting protein. [provided by RefSeq, Jan 2014]
KEGG pathways: Arachidonic acid metabolism; Metabolic pathways; Platelet activation; Serotonergic synapse
Reactome pathways: Arachidonic acid metabolism; Biological oxidations; COX reactions; Metabolism; Metabolism of lipids and lipoproteins; Phase 1 - Functionalization of compounds; Synthesis of Prostaglandins (PG) and Thromboxanes (TX)
GO function: heme binding (IEA); peroxidase activity (IEA); prostaglandin-endoperoxide synthase activity (IEA)
GO process: cyclooxygenase pathway (IEA); inflammatory response (IEA); regulation of blood pressure (IEA); regulation of cell proliferation (IEA); response to oxidative stress (IEA)
GO component: cytoplasm (IEA); photoreceptor outer segment (IEA)
Domains: Epidermal growth factor-like domain; Haem peroxidase, animal; Haem_peroxidase; Prostaglandin G/H synthase 1